RHEA:79759: a ganglioside Gal-GD1b (d18:1(4E)) + GDP-beta-L-fucose = a ganglioside Gal(Fuc)-GD1b (d18:1(4E)) + GDP + H(+)

Left side:
- a ganglioside Gal-GD1b (d18:1(4E)) [α-D-galactosyl-(1→3)-β-D-galactosyl-(1→3)-N-acetyl-β-D-galactosaminyl-(1→4)-[N-acetyl-α-neuraminosyl-(2→8)-N-acetyl-α-neuraminosyl-(2→3)]-β-D-galactosyl-(1→4)-β-D-glucosyl-(1↔1')-ceramide (d18:1(4E))(2−)]: CHEBI:141778; formula C73H121N4O44R, charge -2; SMILES *C(=O)N[C@@H](CO[C@@H]1O[C@H](CO)[C@@H](O[C@@H]2O[C@H](CO)[C@H](O[C@@H]3O[C@H](CO)[C@H](O)[C@H](O[C@@H]4O[C@H](CO)[C@H](O)[C@H](O[C@H]5O[C@H](CO)[C@H](O)[C@H](O)[C@H]5O)[C@H]4O)[C@H]3NC(C)=O)[C@H](O[C@]3(C(=O)[O-])C[C@H](O)[C@@H](NC(C)=O)[C@H]([C@H](O)[C@@H](CO)O[C@]4(C(=O)[O-])C[C@H](O)[C@@H](NC(C)=O)[C@H]([C@H](O)[C@H](O)CO)O4)O3)[C@H]2O)[C@H](O)[C@H]1O)[C@H](O)/C=C/CCCCCCCCCCCCC
- GDP-beta-L-fucose [GDP-β-L-fucose(2−)]: CHEBI:57273; formula C16H23N5O15P2, charge -2; SMILES C[C@@H]1O[C@H](OP(=O)([O-])OP(=O)([O-])OC[C@H]2O[C@@H](n3cnc4c(=O)[nH]c(N)nc43)[C@H](O)[C@@H]2O)[C@@H](O)[C@H](O)[C@@H]1O
Right side:
- a ganglioside Gal(Fuc)-GD1b (d18:1(4E)) [α-D-galactosyl-(1→3)-[α-L-fucosyl-(1→2)]-β-D-galactosyl-(1→3)-N-acetyl-β-D-galactosaminyl-(1→4)-[N-acetyl-α-neuraminosyl-(2→8)-N-acetyl-α-neuraminosyl-(2→3)]-β-D-galactosyl-(1→4)-β-D-glucosyl-(1↔1')-ceramide(d18:1(4E))(2−)]: CHEBI:142187; formula C79H131N4O48R, charge -2; SMILES *C(=O)N[C@@H](CO[C@@H]1O[C@H](CO)[C@@H](O[C@@H]2O[C@H](CO)[C@H](O[C@@H]3O[C@H](CO)[C@H](O)[C@H](O[C@@H]4O[C@H](CO)[C@H](O)[C@H](O[C@H]5O[C@H](CO)[C@H](O)[C@H](O)[C@H]5O)[C@H]4O[C@@H]4O[C@@H](C)[C@@H](O)[C@@H](O)[C@@H]4O)[C@H]3NC(C)=O)[C@H](O[C@]3(C(=O)[O-])C[C@H](O)[C@@H](NC(C)=O)[C@H]([C@H](O)[C@@H](CO)O[C@]4(C(=O)[O-])C[C@H](O)[C@@H](NC(C)=O)[C@H]([C@H](O)[C@H](O)CO)O4)O3)[C@H]2O)[C@H](O)[C@H]1O)[C@H](O)/C=C/CCCCCCCCCCCCC
- GDP [GDP(3−)]: CHEBI:58189; formula C10H12N5O11P2, charge -3; SMILES Nc1nc2c(ncn2[C@@H]2O[C@H](COP(=O)([O-])OP(=O)([O-])[O-])[C@@H](O)[C@H]2O)c(=O)[nH]1
- H(+) [hydron]: CHEBI:15378; formula H, charge 1; SMILES [H+]
Reaction SMILES (left to right): *C(=O)N[C@@H](CO[C@@H]1O[C@H](CO)[C@@H](O[C@@H]2O[C@H](CO)[C@H](O[C@@H]3O[C@H](CO)[C@H](O)[C@H](O[C@@H]4O[C@H](CO)[C@H](O)[C@H](O[C@H]5O[C@H](CO)[C@H](O)[C@H](O)[C@H]5O)[C@H]4O)[C@H]3NC(C)=O)[C@H](O[C@]3(C(=O)[O-])C[C@H](O)[C@@H](NC(C)=O)[C@]([H])([C@H](O)[C@@H](CO)O[C@]4(C(=O)[O-])C[C@H](O)[C@@H](NC(C)=O)[C@]([H])([C@H](O)[C@H](O)CO)O4)O3)[C@H]2O)[C@H](O)[C@H]1O)[C@H](O)/C=C/CCCCCCCCCCCCC.C[C@@H]1O[C@H](OP(=O)([O-])OP(=O)([O-])OC[C@H]2O[C@@H](N3/C=N\C4=C3N=C(N)NC4=O)[C@H](O)[C@@H]2O)[C@@H](O)[C@H](O)[C@@H]1O>>*C(=O)N[C@@H](CO[C@@H]1O[C@H](CO)[C@@H](O[C@@H]2O[C@H](CO)[C@H](O[C@@H]3O[C@H](CO)[C@H](O)[C@H](O[C@@H]4O[C@H](CO)[C@H](O)[C@H](O[C@H]5O[C@H](CO)[C@H](O)[C@H](O)[C@H]5O)[C@H]4O[C@@H]4O[C@@H](C)[C@@H](O)[C@@H](O)[C@@H]4O)[C@H]3NC(C)=O)[C@H](O[C@]3(C(=O)[O-])C[C@H](O)[C@@H](NC(C)=O)[C@]([H])([C@H](O)[C@@H](CO)O[C@]4(C(=O)[O-])C[C@H](O)[C@@H](NC(C)=O)[C@]([H])([C@H](O)[C@H](O)CO)O4)O3)[C@H]2O)[C@H](O)[C@H]1O)[C@H](O)/C=C/CCCCCCCCCCCCC.NC1=NC2=C(N=CN2[C@@H]2O[C@H](COP(=O)([O-])OP(=O)([O-])[O-])[C@@H](O)[C@H]2O)C(=O)N1.[H+]
Status: preliminary, chemically balanced.
Comment: child reaction of RHEA:79755, where the sphingoid base is represented by sphingosine (d18:1(4E)) which is the most prevalent sphingoid base in human
Specific form of: a ganglioside Gal-GD1b + GDP-beta-L-fucose = a ganglioside Gal(Fuc)-GD1b + GDP + H(+) (RHEA:79755)
